SynGO synapse annotation of Thy1
Organism: Mus musculus
Type: Gene Ontology causal activity model
Rationale: Figure 7: confocal imaging of THY1 labeled with a fluorescent protein in transgenic mice showed labeling was confined to neurons, and YFP labeled neurons in their entirety, including somata, nuclei, axons, dendrites, and dendritic spines.. Experimental description: M&M: Thy1-YFP mice, Feng et al., 2000, PMID:11086982

Annotated activities:
1. activity of Thy1 [PMID 11086982]
   occurs in: postsynapse (part of glutamatergic synapse (part of hippocampal formation)) [PMID 11086982]
2. activity of Thy1 [PMID 11086982]
   occurs in: postsynapse (part of glutamatergic synapse (part of cerebral cortex)) [PMID 11086982]

Gene products: Thy1